Organism: Paramagnetospirillum magneticum (strain ATCC 700264 / AMB-1) (Magnetospirillum magneticum)

Member: Bifunctional protein GlmU, gene glmU (amb1280), UniProt Q2W7U1, EC 2.7.7.23, 2.3.1.157
  alpha-D-glucosamine 1-phosphate + acetyl-CoA = N-acetyl-alpha-D-glucosamine 1-phosphate + CoA + H(+) [RHEA:13725]
  N-acetyl-alpha-D-glucosamine 1-phosphate + UTP + H(+) = UDP-N-acetyl-alpha-D-glucosamine + diphosphate [RHEA:13509]
  Cofactors: Mg(2+)
  Location: Cytoplasm
  Evidence for the pathway: by sequence model
Member: Lipid-A-disaccharide synthase, gene lpxB (amb2484), UniProt Q2W4D7, EC 2.4.1.182
  a lipid X + a UDP-2-N,3-O-bis[(3R)-3-hydroxyacyl]-alpha-D-glucosamine = a lipid A disaccharide + UDP + H(+) [RHEA:67828]
  Function: Condensation of UDP-2,3-diacylglucosamine and 2,3-diacylglucosamine-1-phosphate to form lipid A disaccharide, a precursor of lipid A, a phosphorylated glycolipid that anchors the lipopolysaccharide to the outer membrane of the cell.
  Evidence for the pathway: by sequence model
Member: UDP-3-O-acylglucosamine N-acyltransferase, gene lpxD (amb2488), UniProt Q2W4D3, EC 2.3.1.191
  a UDP-3-O-[(3R)-3-hydroxyacyl]-alpha-D-glucosamine + a (3R)-hydroxyacyl-[ACP] = a UDP-2-N,3-O-bis[(3R)-3-hydroxyacyl]-alpha-D-glucosamine + holo-[ACP] + H(+) [RHEA:53836]
  Function: Catalyzes the N-acylation of UDP-3-O-acylglucosamine using 3-hydroxyacyl-ACP as the acyl donor. Is involved in the biosynthesis of lipid A, a phosphorylated glycolipid that anchors the lipopolysaccharide to the outer membrane of the cell.
  Evidence for the pathway: by sequence model

Pathway: LPS lipid A biosynthesis (bacterial outer membrane biogenesis) in Paramagnetospirillum magneticum (strain ATCC 700264 / AMB-1) (Magnetospirillum magneticum).
